Lipoprotein biosynthesis (diacylglyceryl transfer) in Clostridium botulinum (strain ATCC 19397 / Type A)

Class: Protein modification

Member: Phosphatidylglycerol--prolipoprotein diacylglyceryl transferase, gene lgt (CLB_3245), UniProt A7FYF9, EC 2.5.1.145
  L-cysteinyl-[prolipoprotein] + a 1,2-diacyl-sn-glycero-3-phospho-(1'-sn-glycerol) = an S-1,2-diacyl-sn-glyceryl-L-cysteinyl-[prolipoprotein] + sn-glycerol 1-phosphate + H(+) [RHEA:56712]
  Location: Cell membrane; Multi-pass membrane protein
  Evidence for the pathway: by sequence model
